MNXR105931: Amino Acid-Polyamine-Organocation (APC)

Reaction: L-valine (MNXM199) [side 1] + L-arginine (MNXM739527) [side 2] = L-valine (MNXM199) [side 2] + L-arginine (MNXM739527) [side 1]
Mass and charge balanced. Transport between compartments.
Compounds:
- L-valine (MNXM199; chebi:57762), C5H11NO2, charge 0, SMILES CC(C)[C@H]([NH3+])C(=O)[O-]
- L-arginine (MNXM739527; chebi:32682), C6H15N4O2, charge 1, SMILES NC(=[NH2+])NCCC[C@H]([NH3+])C(=O)[O-]
EC numbers: 2.A.3.8.15

The same reaction in each source database:
- BiGG r2020 (Amino Acid-Polyamine-Organocation (APC)): L-Arginine [cytosol] + L-Valine [extracellular] = L-Valine [cytosol] + L-Arginine [extracellular]
- VMH r2020: L-arginine [extracellular] + L-valine [cytosol] => L-arginine [cytosol] + L-valine [extracellular]
